# KLK10
Organism: Homo sapiens

Complexes listed under this subunit:
KLK10 x2 [PDB; PDB:5lpf, PDB:5lpe]